Organism: Staphylococcus capitis SK14
Source: RegPrecise 3
Regulator type: Transcription factor
Regulation mode: repressor
Size: 13 genes in 3 operons
Method: comparative genomics reconstruction; positions are relative to the first gene's start codon

Regulated operons:
- purE-purK-purC-purS-purQ-purL-purF-purM-purN-purH-purD. Site: AAAAGACGTAAATT-(18)-AAAGTTCGATTTTT at -136 (score 9.3). Genes: purE (STACA0001_2300): phosphoribosylaminoimidazole carboxylase catalytic subunit; purK (STACA0001_2299): phosphoribosylaminoimidazole carboxylase (EC:4.1.1.21); purC (STACA0001_2298): phosphoribosylaminoimidazole-succinocarboxamide synthase (EC:6.3.2.6); purS (STACA0001_2297): phosphoribosylformylglycinamidine synthase, PurS protein; purQ (STACA0001_2296): phosphoribosylformylglycinamidine synthase I (EC:6.3.5.3); purL (STACA0001_2295): phosphoribosylformylglycinamidine synthase II (EC:6.3.5.3); purF (STACA0001_2294): amidophosphoribosyltransferase (EC:2.4.2.14); purM (STACA0001_2293): phosphoribosylformylglycinamidine cyclo-ligase (EC:6.3.3.1); purN (STACA0001_2292): phosphoribosylglycinamide formyltransferase (EC:2.1.2.2); purH (STACA0001_2291): phosphoribosylaminoimidazolecarboxamide formyltransferase (EC:2.1.2.3), IMP cyclohydrolase (EC:3.5.4.10); purD (STACA0001_2290): phosphoribosylamine--glycine ligase (EC:6.3.4.13).
- purB. Site: TAAATACGAACTTT-(18)-AATGTACAGTTTTT at -85 (score 8.8). Genes: purB (STACA0001_1961): adenylosuccinate lyase (EC:4.3.2.2).
- folD. Site: AAAAATCGAACTTT-(18)-AATTTACGTCTTTT at -113 (score 9.2). Genes: folD (STACA0001_2301): methylenetetrahydrofolate dehydrogenase (EC:1.5.1.5), methenyltetrahydrofolate cyclohydrolase (EC:3.5.4.9).

Regulon: PurR regulon
Biological process: Purine metabolism
Effector: 5-phosphoribosyl 1-pyrophosphate
Regulator family: PurR
Regulator locus tag: STACA0001_2105
Regulog: PurR - Staphylococcaceae
